Proposed biosynthetic pathway of GPI in the ER of P
Genes for Glycosylphosphatidylinositol Toxin Biosynthesis in Plasmodium falciparum . Mauro Delorenzi, et al. Infect Immun. 2002 Aug;70(8):4510-4522. PMC128142, FIG. 1

Proposed biosynthetic pathway of GPI in the ER of P. falciparum. The diagram is reproduced and modified with kind permission from Kinoshita and Inoue (). In step 1, N-acetylglucosamine is added to PI, and the following steps involve deacetylation, lipidation of the inositol ring, and addition of mannoses. An EtNP on the third mannose enables the linkage of the completed GPI anchor to protein. There is some evidence that steps 8 and 9 can occur in the reverse order. Gene names are given in italics. (Reprinted from reference with permission of the publisher.)

Automatic matches of the figure's words to Homo sapiens gene names (unchecked): GIP, PIGA, GP2, PIGM, PIGB
